OptFlux repository model iCyn731: TCA cycle IV (2-oxoglutarate decarboxylase)
Organism: an organism that the file does not name
1 reaction and 1 gene.
The model file names no subsystems; reactions are grouped by the subsystem or pathway that their identifiers have in BiGG, VMH, KEGG or MetaCyc, so a group may be only a fragment of its pathway.

1. 2-Oxoglutarate carboxy-lyase, EC 4.1.1.71
   2-Oxoglutarate + H+ → CO2 + 4-Oxobutanoate  (cytosol)
   Genes: Cyan7425_2710